A compound

Properties:
* Formula: C23H30O5
* Exact mass: 386.2093
* Mol weight: 386.48

This compound is Euglobal-Ia1.
KEGG compound C09927

Cross-references:
* CAS: 77844-93-0
* PubChem: 12113
* ChEBI: 4919
* KNApSAcK: C00002989
* J-GLOBAL: J353.991A
